Relations of Homo sapiens CD24P4 in Comparative Toxicogenomics Database, through Pathway Commons

CD24P4 is affected by cyclosporin A [PMID 22147139].